RLN3
Organism: Homo sapiens
Protein name: Relaxin-3

Receptors in cell-cell communication lists:
1. RXFP4 (Relaxin-3 receptor 2): listed by Baccin 2019 (via LIANA), CellChatDB (via LIANA), CellChatDB v2, CellPhoneDB (via LIANA), CellPhoneDB v5, CellTalkDB, Cellinker (via LIANA), ConnectomeDB2025, Guide to Pharmacology (via LIANA), HPMR (via LIANA), LIANA consensus, LRdb, NicheNet v1, NicheNet v2, OmniPath ligrecextra, Pavlicev 2017, Qiao 2014, Ramilowski 2015, connectomeDB2020, iTALK; RLN signalling; secreted signaling; KEGG: hsa04080; Signaling by Relaxin; ligand-receptor; secreted ligand; literature supported; stimulation; PMID 14522967, 15367576, 25761609, 24802387, 17606621, 15525639, 27888281, 31780677, 18582868
2. RXFP1 (Relaxin receptor 1): listed by Baccin 2019 (via LIANA), CellChatDB (via LIANA), CellChatDB v2, CellPhoneDB (via LIANA), CellPhoneDB v5, CellTalkDB, Cellinker (via LIANA), ConnectomeDB2025, Guide to Pharmacology (via LIANA), LIANA consensus, LRdb, NicheNet v1, NicheNet v2, OmniPath ligrecextra, Pavlicev 2017, Qiao 2014, Ramilowski 2015, connectomeDB2020, iTALK; RLN signalling; secreted signaling; KEGG: hsa04080; Signaling by Relaxin; ligand-receptor; secreted ligand; literature supported; stimulation; PMID 12506116, 15649866, 14522968, 16411781, 16365033, 25761609
3. RXFP3 (Relaxin-3 receptor 1): listed by Baccin 2019 (via LIANA), CellCall (via LIANA), CellChatDB (via LIANA), CellChatDB v2, CellPhoneDB (via LIANA), CellPhoneDB v5, CellTalkDB, Cellinker (via LIANA), ConnectomeDB2025, Guide to Pharmacology (via LIANA), HPMR (via LIANA), LIANA consensus, NicheNet v1, NicheNet v2, OmniPath ligrecextra, Pavlicev 2017, Ramilowski 2015, connectomeDB2020, iTALK; RLN signalling; secreted signaling; KEGG: hsa04080; Signaling by Relaxin; ligand-receptor; secreted ligand; literature supported; stimulation; PMID 27245781, 14522968, 15367576, 16411781, 22257012, 25761609, 17351017, 24615237, 24641548, 18434306, 20159943
4. RXFP2 (Relaxin receptor 2): listed by Baccin 2019 (via LIANA), CellChatDB (via LIANA), CellChatDB v2, CellPhoneDB (via LIANA), CellPhoneDB v5, CellTalkDB, Cellinker (via LIANA), ConnectomeDB2025, Guide to Pharmacology (via LIANA), LIANA consensus, LRdb, NicheNet v1, NicheNet v2, OmniPath ligrecextra, Pavlicev 2017, Ramilowski 2015, connectomeDB2020, iTALK; RLN signalling; secreted signaling; KEGG: hsa04080; Signaling by Relaxin; ligand-receptor; secreted ligand; literature supported; stimulation; PMID 16411781
5. ADCYAP1R1 (Pituitary adenylate cyclase-activating polypeptide type I receptor): listed by CellTalkDB, LIANA consensus, LRdb, NicheNet v1, OmniPath ligrecextra; predicted; PMID 32196115
6. ADRA2A (Alpha-2A adrenergic receptor): listed by CellTalkDB, LIANA consensus, LRdb, NicheNet v1, OmniPath ligrecextra; predicted; PMID 32196115
7. ADRB2 (Beta-2 adrenergic receptor): listed by CellTalkDB, LIANA consensus, LRdb, NicheNet v1, OmniPath ligrecextra; predicted; PMID 32196115
8. ADRB3 (Beta-3 adrenergic receptor): listed by CellTalkDB, LIANA consensus, LRdb, NicheNet v1, OmniPath ligrecextra; predicted; PMID 32196115
9. GPR20 (G protein-coupled receptor 20): listed by CellTalkDB, LIANA consensus, LRdb, NicheNet v1, OmniPath ligrecextra; predicted; PMID 32196115
10. GPR84 (G protein-coupled receptor 84): listed by CellTalkDB, LIANA consensus, LRdb, NicheNet v1, OmniPath ligrecextra; predicted; PMID 32196115
11. GRM7 (Metabotropic glutamate receptor 7): listed by CellTalkDB, LIANA consensus, LRdb, NicheNet v1, OmniPath ligrecextra; predicted; PMID 32196115
12. MTNR1A (Melatonin receptor type 1A): listed by CellTalkDB, LIANA consensus, LRdb, NicheNet v1, OmniPath ligrecextra; predicted; PMID 32196115
13. PTH1R (Parathyroid hormone/parathyroid hormone-related peptide receptor): listed by CellTalkDB, LIANA consensus, LRdb, NicheNet v1, OmniPath ligrecextra; predicted; PMID 32196115
14. RAMP2 (Receptor activity-modifying protein 2): listed by CellTalkDB, LIANA consensus, LRdb, NicheNet v1, OmniPath ligrecextra; predicted; PMID 32196115
15. RAMP3 (Receptor activity-modifying protein 3): listed by CellTalkDB, LIANA consensus, LRdb, NicheNet v1, OmniPath ligrecextra; predicted; PMID 32196115
16. TSHR (Thyrotropin receptor): listed by CellTalkDB, LIANA consensus, LRdb, NicheNet v1, OmniPath ligrecextra; predicted; PMID 32196115
17. VIPR1 (Vasoactive intestinal polypeptide receptor 1): listed by CellTalkDB, LIANA consensus, LRdb, NicheNet v1, OmniPath ligrecextra; predicted; PMID 32196115
18. ACKR3 (Atypical chemokine receptor 3): listed by NicheNet v1; predicted
19. ADORA1 (Adenosine receptor A1): listed by NicheNet v1; predicted
20. ADORA2A (Adenosine receptor A2a): listed by NicheNet v1; predicted
21. ADORA2B (Adenosine receptor A2b): listed by NicheNet v1; predicted
22. ADORA3 (Adenosine receptor A3): listed by NicheNet v1; predicted
23. ADRA2B (Alpha-2B adrenergic receptor): listed by NicheNet v1; predicted
24. ADRA2C (Alpha-2C adrenergic receptor): listed by NicheNet v1; predicted
25. ADRB1 (Beta-1 adrenergic receptor): listed by NicheNet v1; predicted
26. AGTR2 (Type-2 angiotensin II receptor): listed by NicheNet v1; predicted
27. APLNR (Apelin receptor): listed by NicheNet v1; predicted
28. AVPR2 (Vasopressin V2 receptor): listed by NicheNet v1; predicted
29. BDKRB1 (B1 bradykinin receptor): listed by NicheNet v1; predicted
30. BDKRB2 (B2 bradykinin receptor): listed by NicheNet v1; predicted
31. C3AR1 (C3a anaphylatoxin chemotactic receptor): listed by NicheNet v1; predicted
32. C5AR1 (C5a anaphylatoxin chemotactic receptor 1): listed by NicheNet v1; predicted
33. CALCR (Calcitonin receptor): listed by NicheNet v1; predicted
34. CALCRL (Calcitonin gene-related peptide type 1 receptor): listed by NicheNet v1; predicted
35. CASR (Extracellular calcium-sensing receptor): listed by NicheNet v1; predicted
36. CCR1 (C-C chemokine receptor type 1): listed by NicheNet v1; predicted
37. CCR10 (C-C chemokine receptor type 10): listed by NicheNet v1; predicted
38. CCR2 (C-C chemokine receptor type 2): listed by NicheNet v1; predicted
39. CCR3 (C-C chemokine receptor type 3): listed by NicheNet v1; predicted
40. CCR4 (C-C chemokine receptor type 4): listed by NicheNet v1; predicted
41. CCR5 (C-C chemokine receptor type 5): listed by NicheNet v1; predicted
42. CCR6 (C-C chemokine receptor type 6): listed by NicheNet v1; predicted
43. CCR7 (C-C chemokine receptor type 7): listed by NicheNet v1; predicted
44. CCR8 (C-C chemokine receptor type 8): listed by NicheNet v1; predicted
45. CCR9 (C-C chemokine receptor type 9): listed by NicheNet v1; predicted
46. CHRM2 (Muscarinic acetylcholine receptor M2): listed by NicheNet v1; predicted
47. CHRM4 (Muscarinic acetylcholine receptor M4): listed by NicheNet v1; predicted
48. CNR1 (Cannabinoid receptor 1): listed by NicheNet v1; predicted
49. CNR2 (Cannabinoid receptor 2): listed by NicheNet v1; predicted
50. CRHR1 (Corticotropin-releasing hormone receptor 1): listed by NicheNet v1; predicted
51. CRHR2 (Corticotropin-releasing hormone receptor 2): listed by NicheNet v1; predicted
52. CXCR1 (C-X-C chemokine receptor type 1): listed by NicheNet v1; predicted
53. CXCR2 (C-X-C chemokine receptor type 2): listed by NicheNet v1; predicted
54. CXCR3 (C-X-C chemokine receptor type 3): listed by NicheNet v1; predicted
55. CXCR4 (C-X-C chemokine receptor type 4): listed by NicheNet v1; predicted
56. CXCR5 (C-X-C chemokine receptor type 5): listed by NicheNet v1; predicted
57. CXCR6 (C-X-C chemokine receptor type 6): listed by NicheNet v1; predicted
58. DRD1 (Dopamine receptor D1): listed by NicheNet v1; predicted
59. DRD2 (Dopamine receptor D2): listed by NicheNet v1; predicted
60. DRD3 (Dopamine receptor D3): listed by NicheNet v1; predicted
61. DRD4 (Dopamine receptor D4): listed by NicheNet v1; predicted
62. DRD5 (Dopamine receptor D5): listed by NicheNet v1; predicted
63. FPR1 (N-formyl peptide receptor 1): listed by NicheNet v1; predicted
64. FPR2 (N-formyl peptide receptor 2): listed by NicheNet v1; predicted
65. FSHR (Follicle-stimulating hormone receptor): listed by NicheNet v1; predicted
66. GABBR1 (Gamma-aminobutyric acid type B receptor subunit 1): listed by NicheNet v1; predicted
67. GABBR2 (Gamma-aminobutyric acid type B receptor subunit 2): listed by NicheNet v1; predicted
68. GALR1 (Galanin receptor type 1): listed by NicheNet v1; predicted
69. GALR2 (Galanin receptor type 2): listed by NicheNet v1; predicted
70. GALR3 (Galanin receptor type 3): listed by NicheNet v1; predicted
71. GCGR (Glucagon receptor): listed by NicheNet v1; predicted
72. GHRHR (Growth hormone-releasing hormone receptor): listed by NicheNet v1; predicted
73. GIPR (Gastric inhibitory polypeptide receptor): listed by NicheNet v1; predicted
74. GLP1R (Glucagon-like peptide 1 receptor): listed by NicheNet v1; predicted
75. GLP2R (Glucagon-like peptide 2 receptor): listed by NicheNet v1; predicted
76. GPBAR1 (G protein-coupled bile acid receptor 1): listed by NicheNet v1; predicted
77. GPER1 (G protein-coupled estrogen receptor 1): listed by NicheNet v1; predicted
78. GPR135 (G protein-coupled receptor 135): listed by ConnectomeDB2025; PMID 14522968
79. GPR15 (G protein-coupled receptor 15): listed by NicheNet v1; predicted
80. GPR150 (Probable G protein-coupled receptor 150): listed by NicheNet v1; predicted
81. GPR17 (Uracil nucleotide/cysteinyl leukotriene receptor): listed by NicheNet v1; predicted
82. GPR176 (G protein-coupled receptor 176): listed by NicheNet v1; predicted
83. GPR18 (N-arachidonyl glycine receptor): listed by NicheNet v1; predicted
84. GPR25 (C-X-C chemokine receptor GPR25): listed by NicheNet v1; predicted
85. GPR27 (Probable G protein-coupled receptor 27): listed by NicheNet v1; predicted
86. GPR45 (Probable G protein-coupled receptor 45): listed by NicheNet v1; predicted
87. GPR55 (G protein-coupled receptor 55): listed by NicheNet v1; predicted
88. GPR83 (G protein-coupled receptor 83): listed by NicheNet v1; predicted
89. GRM2 (Metabotropic glutamate receptor 2): listed by NicheNet v1; predicted
90. GRM3 (Metabotropic glutamate receptor 3): listed by NicheNet v1; predicted
91. GRM4 (Metabotropic glutamate receptor 4): listed by NicheNet v1; predicted
92. GRM6 (Metabotropic glutamate receptor 6): listed by NicheNet v1; predicted
93. GRM8 (Metabotropic glutamate receptor 8): listed by NicheNet v1; predicted
94. HCAR1 (Hydroxycarboxylic acid receptor 1): listed by NicheNet v1; predicted
95. HCAR2 (Hydroxycarboxylic acid receptor 2): listed by NicheNet v1; predicted
96. HCAR3 (Hydroxycarboxylic acid receptor 3): listed by NicheNet v1; predicted
97. HRH2 (Histamine H2 receptor): listed by NicheNet v1; predicted
98. HRH3 (Histamine H3 receptor): listed by NicheNet v1; predicted
99. HRH4 (Histamine H4 receptor): listed by NicheNet v1; predicted
100. HTR1A (5-hydroxytryptamine receptor 1A): listed by NicheNet v1; predicted
101. HTR1B (5-hydroxytryptamine receptor 1B): listed by NicheNet v1; predicted
102. HTR1D (5-hydroxytryptamine receptor 1D): listed by NicheNet v1; predicted
103. HTR1F (5-hydroxytryptamine receptor 1F): listed by NicheNet v1; predicted
104. HTR4 (5-hydroxytryptamine receptor 4): listed by NicheNet v1; predicted
105. HTR5A (5-hydroxytryptamine receptor 5A): listed by NicheNet v1; predicted
106. HTR6 (5-hydroxytryptamine receptor 6): listed by NicheNet v1; predicted
107. HTR7 (5-hydroxytryptamine receptor 7): listed by NicheNet v1; predicted
108. LHCGR (Lutropin-choriogonadotropic hormone receptor): listed by NicheNet v1; predicted
109. LPAR1 (Lysophosphatidic acid receptor 1): listed by NicheNet v1; predicted
110. LPAR2 (Lysophosphatidic acid receptor 2): listed by NicheNet v1; predicted
111. LPAR3 (Lysophosphatidic acid receptor 3): listed by NicheNet v1; predicted
112. LPAR5 (Lysophosphatidic acid receptor 5): listed by NicheNet v1; predicted
113. MC1R (Melanocyte-stimulating hormone receptor): listed by NicheNet v1; predicted
114. MC2R (Adrenocorticotropic hormone receptor): listed by NicheNet v1; predicted
115. MC3R (Melanocortin receptor 3): listed by NicheNet v1; predicted
116. MC4R (Melanocortin receptor 4): listed by NicheNet v1; predicted
117. MC5R (Melanocortin receptor 5): listed by NicheNet v1; predicted
118. MCHR1 (Melanin-concentrating hormone receptor 1): listed by NicheNet v1; predicted
119. MTNR1B (Melatonin receptor type 1B): listed by NicheNet v1; predicted
120. NMUR1 (Neuromedin-U receptor 1): listed by NicheNet v1; predicted
121. NMUR2 (Neuromedin-U receptor 2): listed by NicheNet v1; predicted
122. NPBWR1 (Neuropeptides B/W receptor type 1): listed by NicheNet v1; predicted
123. NPSR1 (Neuropeptide S receptor): listed by NicheNet v1; predicted
124. NPY1R (Neuropeptide Y receptor type 1): listed by NicheNet v1; predicted
125. NPY2R (Neuropeptide Y receptor type 2): listed by NicheNet v1; predicted
126. NPY4R (Neuropeptide Y receptor type 4): listed by NicheNet v1; predicted
127. NPY5R (Neuropeptide Y receptor type 5): listed by NicheNet v1; predicted
128. OPRD1 (Delta-type opioid receptor): listed by NicheNet v1; predicted
129. OPRK1 (Kappa-type opioid receptor): listed by NicheNet v1; predicted
130. OPRL1 (Nociceptin receptor): listed by NicheNet v1; predicted
131. OPRM1 (Mu-type opioid receptor): listed by NicheNet v1; predicted
132. OXGR1 (2-oxoglutarate receptor 1): listed by NicheNet v1; predicted
133. P2RY12 (P2Y purinoceptor 12): listed by NicheNet v1; predicted
134. P2RY13 (P2Y purinoceptor 13): listed by NicheNet v1; predicted
135. P2RY14 (P2Y purinoceptor 14): listed by NicheNet v1; predicted
136. P2RY4 (P2Y purinoceptor 4): listed by NicheNet v1; predicted
137. PTGDR (Prostaglandin D2 receptor): listed by NicheNet v1; predicted
138. PTGDR2 (Prostaglandin D2 receptor 2): listed by NicheNet v1; predicted
139. PTGER2 (Prostaglandin E2 receptor EP2 subtype): listed by NicheNet v1; predicted
140. PTGER3 (Prostaglandin E2 receptor EP3 subtype): listed by NicheNet v1; predicted
141. PTGER4 (Prostaglandin E2 receptor EP4 subtype): listed by NicheNet v1; predicted
142. PTGIR (Prostacyclin receptor): listed by NicheNet v1; predicted
143. PTH2R (Parathyroid hormone 2 receptor): listed by NicheNet v1; predicted
144. RAMP1 (Receptor activity-modifying protein 1): listed by NicheNet v1; predicted
145. S1PR1 (Sphingosine 1-phosphate receptor 1): listed by NicheNet v1; predicted
146. S1PR2 (Sphingosine 1-phosphate receptor 2): listed by NicheNet v1; predicted
147. S1PR3 (Sphingosine 1-phosphate receptor 3): listed by NicheNet v1; predicted
148. S1PR4 (Sphingosine 1-phosphate receptor 4): listed by NicheNet v1; predicted
149. S1PR5 (Sphingosine 1-phosphate receptor 5): listed by NicheNet v1; predicted
150. SCTR (Secretin receptor): listed by NicheNet v1; predicted
151. SSTR1 (Somatostatin receptor type 1): listed by NicheNet v1; predicted
152. SSTR2 (Somatostatin receptor type 2): listed by NicheNet v1; predicted
153. SSTR3 (Somatostatin receptor type 3): listed by NicheNet v1; predicted
154. SSTR4 (Somatostatin receptor type 4): listed by NicheNet v1; predicted
155. SSTR5 (Somatostatin receptor type 5): listed by NicheNet v1; predicted
156. SUCNR1 (Succinate receptor 1): listed by NicheNet v1; predicted
157. TAAR1 (Trace amine-associated receptor 1): listed by NicheNet v1; predicted
158. TAS2R1 (Taste receptor type 2 member 1): listed by NicheNet v1; predicted
159. TAS2R10 (Taste receptor type 2 member 10): listed by NicheNet v1; predicted
160. TAS2R13 (Taste receptor type 2 member 13): listed by NicheNet v1; predicted
161. TAS2R14 (Taste receptor type 2 member 14): listed by NicheNet v1; predicted
162. TAS2R16 (Taste receptor type 2 member 16): listed by NicheNet v1; predicted
163. TAS2R3 (Taste receptor type 2 member 3): listed by NicheNet v1; predicted
164. TAS2R31 (Taste receptor type 2 member 31): listed by NicheNet v1; predicted
165. TAS2R38 (Taste receptor type 2 member 38): listed by NicheNet v1; predicted
166. TAS2R39 (Taste receptor type 2 member 39): listed by NicheNet v1; predicted
167. TAS2R4 (Taste receptor type 2 member 4): listed by NicheNet v1; predicted
168. TAS2R40 (Taste receptor type 2 member 40): listed by NicheNet v1; predicted
169. TAS2R41 (Taste receptor type 2 member 41): listed by NicheNet v1; predicted
170. TAS2R46 (Taste receptor type 2 member 46): listed by NicheNet v1; predicted
171. TAS2R60 (Taste receptor type 2 member 60): listed by NicheNet v1; predicted
172. TAS2R7 (Taste receptor type 2 member 7): listed by NicheNet v1; predicted
173. VIPR2 (Vasoactive intestinal polypeptide receptor 2): listed by NicheNet v1; predicted